Pathway figure: Minimizing fucosylation in insect cell-derived glycoproteins reduces binding to IgE antibodies from the sera of patients with allergy
Paper: Minimizing fucosylation in insect cell-derived glycoproteins reduces binding to IgE antibodies from the sera of patients with allergy. Dieter Palmberger, et al. Biotechnol J. ;9(9):1206-1214. PMC4739504, F1
Automatic matches of the figure's words to Homo sapiens gene names (unchecked): GMDS

Caption: In the classical insect cell pathway, GDP-D-mannose gets converted to GDP-L-fucose by a cascade of different enzymes. This precursor is then attached to the native N-glycan chain by using cellular fucosyltransferases (FT3 / FT6). The whole pathway can be blocked by the overexpression of Pseudomonas aeruginosa GDP-6-deoxy-D-lyxo-4-hexulose reductase (RMD) which converts GDP-4-keto-6-deoxymannose to the dead-end product GDP-D-rhamnose. This product, typically not present in vertebrate cells, may further block GMD by a negative feedback loop.
